Lewis x-sulfated
KEGG glycan G01493
Also called: (Gal)2 (GlcNAc)1 (LFuc)1 (S)1

## Properties
* Mass: 771.7
* Composition: (Gal)2 (GlcNAc)1 (LFuc)1 (S)1

## Classification
* Glycan epitopes [br08111.html]
